Pathway: purine nucleoside salvage
Organism: Cellulomonas sp

Class: Purine metabolism

Member: Purine nucleoside phosphorylase, gene punA, UniProt P81989, EC 2.4.2.1
  a purine 2'-deoxy-D-ribonucleoside + phosphate = a purine nucleobase + 2-deoxy-alpha-D-ribose 1-phosphate [RHEA:36431] PMID:10600382
